willardiine and isowillardiine biosynthesis (MetaCyc pathway; reactions matched in BKMS-react)

1. O-acetyl-L-serine + uracil = 3-(uracil-1-yl)-L-alanine + acetate
   enzyme: uracilylalanine synthase (EC 2.5.1.53)
   note: natural substrates
   ids: KEGG R03131; MetaCyc RXN-7541; BRENDA BR47508
2. O-acetyl-L-serine + uracil = H+ + L-isowillardiine + acetate
   enzyme: uracilylalanine synthase (EC 2.5.1.53)
   note: natural substrates
   ids: MetaCyc RXN-7543
Gene names in square brackets are Swiss-Prot proteins with that EC number.